Matrix metalloproteinases
Organism: Pan troglodytes. WikiPathways WP942.
This pathway was inferred from Homo sapiens pathway WP129(r20953)] with a 74% conversion rate.
Classified as: cell-extracellular matrix signaling pathway

Matrix metalloproteinases (MMPs) are zinc-dependent endopeptidases; other family members are adamalysins, serralysins, and astacins. The MMPs belong to a larger family of proteases known as the metzincin superfamily.
Collectively they are capable of degrading all kinds of extracellular matrix proteins, but also can process a number of bioactive molecules. They are known to be involved in the cleavage of cell surface receptors, the release of apoptotic ligands (such as the FAS ligand), and chemokine/cytokine in/activation. MMPs are also thought to play a major role on cell behaviors such as cell proliferation, migration (adhesion/dispersion), differentiation, angiogenesis, apoptosis and host defense.

Source: Wikipedia


Also drawn, without a connecting line: Enamelysin (MMP20); Collagenases (MMP8, MMP13, MMP1); Potential Inducers of Transcription (BSG, TCF20, TNF); Membrane-type MMPs (MMP15, MMP25, MMP17, MMP16, MMP14, MMP24); Stromelysins (MMP11, MMP3, MMP10); Gelatinases (MMP2, MMP9); Other (MMP23B, MMP27, MMP28, MMP19, MMP21, MMP23A); Metalloelastase (MMP12); Matrilysin (MMP7, MMP26); Inhibitors (TIMP2, TIMP1, TIMP3, TIMP4)

Genes and proteins (30): MMP23, MMP27, MMP2, MMP11, MMP15, MMP25, MMP9, MMP3, MMP28, TIMP2, MMP7, MMP10, MMP17, MMP19, BSG, MMP12, MMP16, TCF20, MMP14, MMP21, MMP20, TIMP1, MMP8, MMP13, TIMP3, MMP24, TNF, MMP1, MMP26, TIMP4

Diagram labels: Based on Vu & Werb (2000); Matrix metalloproteinases: effectors of; development and normal physiology.; Genes Dev 14:2123-2133
References:
- Vu TH et al. (2000) Matrix metalloproteinases: effectors of development and normal physiology. Genes Dev. PMID 10970876